Ddit3 (MGI:MGI:109247)
Organism: Mus musculus
Type: Gene Ontology causal activity model

Annotated activities:
- Ddit3 has DNA binding [sequence orthology: GO_REF:0000008]
- Ddit3 has DNA-binding transcription factor activity [mutant phenotype: PMID 15601821]
- Ddit3 acts causally upstream of or within negative regulation of fat cell differentiation [genetic interaction: PMID 22441668]
- Ddit3 acts causally upstream of or within sensory perception of sound [genetic interaction: PMID 30188326]
- Ddit3 acts causally upstream of or within endoplasmic reticulum unfolded protein response [mutant phenotype: PMID 15601821]
- Ddit3 acts causally upstream of or within cell redox homeostasis [sequence orthology: GO_REF:0000008]
- Ddit3 acts causally upstream of or within regulation of DNA-templated transcription [mutant phenotype: PMID 15601821]
- Ddit3 acts causally upstream of or within ER overload response [mutant phenotype: PMID 11854325]
- Ddit3 acts causally upstream of or within intrinsic apoptotic signaling pathway in response to endoplasmic reticulum stress [mutant phenotype: PMID 11854325]
- Ddit3 acts causally upstream of or within regulation of transcription by RNA polymerase II [sequence orthology: GO_REF:0000008]
Other statements:
- Ddit3 (located in late endosome) [direct assay: PMID 23028046]
- Ddit3 (located in nucleus) [direct assay: PMID 9930704]